Network: Folate cycle
KEGG network element N01726, Homo sapiens
Type: Reference

Definition
THF -- MTHFD1 -> MTHF -- MTHFR >> MTR -> THF

Steps
1) THF (Tetrahydrofolate) is converted or moved to MTHF (5, 10-Methylenetetrahydrofolate) by MTHFD1.
2) MTHF is converted or moved to THF by MTHFR, then MTR.

Metabolites
* Tetrahydrofolate (C00101)
* 5,10-Methylenetetrahydrofolate (C00143)

Genes
* MTHFD1; methylenetetrahydrofolate dehydrogenase, cyclohydrolase and formyltetrahydrofolate synthetase 1 (GeneID 4522)
* MTHFR; methylenetetrahydrofolate reductase (GeneID 4524)
* MTR; 5-methyltetrahydrofolate-homocysteine methyltransferase (GeneID 4548)

Network maps
* Folate metabolism (nt06038)

Pathways
* One carbon pool by folate (hsa00670)

References
* Fowler B. The folate cycle and disease in humans. Kidney Int Suppl 78:S221-9 (2001) doi:10.1046/j.1523-1755.2001.59780221.x
